Relations of Homo sapiens TRNAU1AP in Comparative Toxicogenomics Database, through Pathway Commons
This database curates links between chemicals and genes. Its gene-to-gene pairs are inferred by rule, often only because both genes are linked to the same chemical, so the cited papers may not show a direct effect.

TRNAU1AP is affected by 2,2',4,4'-Tetrabromodiphenyl ether [PMID 19095052]; 4,4'-sulfonyldiphenol [PMID 31601247]; CGP 52608 [PMID 28238834]; bisphenol A [PMID 25181051, 29275510, 32156529, 33670352]; disodium selenite [PMID 18514395]; leflunomide [PMID 28988120]; methyl methanesulfonate [PMID 23649840]; methylmercury chloride [PMID 28001369]; paracetamol [PMID 21420995]; ribonucleotide; selenomethylselenocysteine [PMID 18514395]; valproic acid [PMID 25979313, 29154799].
TRNAU1AP is in a complex with RORA.